Regulon: ZntR regulon
Organism: Shewanella pealeana ATCC 700345
Source: RegPrecise 3
Regulator type: Transcription factor
Regulation mode: activator
Size: 2 genes in 1 operons
Method: comparative genomics reconstruction; positions are relative to the first gene's start codon
Biological process: Zinc resistance; Cadmium resistance
Effector: Zinc ion, (Zn2+); Cadmium, ion (Cd2+)
Regulator family: MerR
Regulator locus tag: Spea_0433
Regulog: ZntR - Shewanellaceae

Regulated operons:
Operon zntR-PF03773
  Site: ACCTTGGATACAACTCCAAGGT at -125 (score 6.8)
  zntR (Spea_0433): Zinc resistance transcriptional regulator, MerR family
  PF03773 (Spea_0434): Putative permease of unknown function DUF318
